DNA polymerase III holoenzyme complex
Organism: Escherichia coli K-12
Complex Portal accession: CPX-1924
Also called: DNA Polymerase III; DNA Polymerase III complex; DNA Polymerase III holoenzyme
Assembly: Hetero-octadecamer

Responsible for primer-initiated 5' to 3' polymerization of DNA on a single-stranded DNA template as part of chromosomal replication. Copying of the template strands is performed by the DNA polymerase III core complex (CPX-1925) within the holoenzyme. To achieve the processivity needed to synthesize the entire chromosome, the Pol III core associates with the dimeric beta sliding clamp (CPX-1927), which is assembled around DNA by the pentameric clamp loader complex (CPX-1926).

Properties: Three Pol III core complexes appear to be associated with the clamp loader, trimerized by binding to dnaX/tau. Two of the three catalytic core complexes are required for lagging strand synthesis, while one is the highly processive leading strand polymerase. In a minority of replisomes, all three Pol III cores may be associated with sliding clamps, with two simultaneously active on the lagging strand; in most cases, a single sliding clamp is associated with each strand.

Gene Ontology: replisome (GO:0030894); DNA binding (GO:0003677); DNA polymerase III complex (GO:0009360); DNA-directed DNA polymerase activity (GO:0003887); DNA-dependent DNA replication (GO:0006261)

Components:
the complex DNA polymerase III core complex (CPX-1925), 3 copies
the complex DNA polymerase III clamp loader complex (CPX-1926), 1 copy
the complex DNA polymerase III, beta sliding clamp processivity factor complex (CPX-1927), 2 copies

All protein subunits: dnaE, dnaN, dnaQ, dnaX, holA, holB, holC, holD, holE
EC: 2.7.7.7
Rhea reactions: RHEA:22508
Evidence: biological system reconstruction evidence based on inference from background scientific knowledge used in manual assertion (ECO:0005547)
References: PMID 31395754, PMID 7574479, PMID 20413500